MTRNR2L6 (MT-RNR2-like 6)
Signalling relations curated in SPIKE. Organism: Homo sapiens.

- Member of: Humanin (family)